Action for the presence of GPX3 in cancer
Advances in the role of GPX3 in ovarian cancer (Review). Danbo Geng, et al. Int J Oncol. 2024 Mar;64(3). PMC10836493, F2

Mechanisms of action for the presence of GPX3 in cancer. (A) Hypermethylation of the CpG island of the GPX3 promoter results in decreased GPX3 expression, leading to the proliferation of tumor cells. (B) Modifications in GPX3 play a crucial role in the regulation of various signaling pathways in tumors, including NF-κB, Wnt-β connexin, and JNK signaling. (C) SNPs are predominantly located in the non-coding region of the GPX3 gene and have been shown to have a positive association with cancer risk. GPX3 rs3805435 and rs3828599 have been linked to the development of gastric cancer, and GPX3 rs736775 may serve as a prognostic marker. (D) GPX3 can actively scavenge ROS within the TME, thereby enhancing the removal of soluble lipid hydroperoxides present in the extracellular tumor environment. This process protects the tumor cells. GPX3, glutathione peroxidase 3; CpG, cytosine, and guanine; mRNA, messenger RNA; Erk, extracellular regulated protein kinases; NF-κB, nuclear factor-κB; Wnt, Wingless; SIP1, Smad interacting protein 1; JNK, c-Jun N-terminal kinase; MMP2, matrix metalloproteinase 2; SNP, single nucleotide polymorphism; ROS, reactive oxygen species; CSC, cancer stem cell; TME, tumor microenvironment

Candidate Homo sapiens genes, from OCR of the figure and alias matching: GPX3, EPHB2, MAPK1, MAPK3, B3GNT2, MAPK8, MAPK9, MAPK10
